Reaction: eicosanoyl-CoA (MNXM1103962) [side 1] = eicosanoyl-CoA (MNXM1103962) [side 2]
Mass and charge balanced. Transport between compartments.
Compounds:
- eicosanoyl-CoA (MNXM1103962; chebi:57380), C41H70N7O17P3S, charge -4, SMILES CCCCCCCCCCCCCCCCCCCC(=O)SCCNC(=O)CCNC(=O)[C@H](O)C(C)(C)COP(=O)([O-])OP(=O)([O-])OC[C@H]1O[C@@H](N2C=NC3=C2N=CN=C3N)[C@H](O)[C@@H]1OP(=O)([O-])[O-]

The same reaction in each source database:
- BiGG: Arachidyl coenzyme A [peroxisome] = Arachidyl coenzyme A [cytosol]
- BiGG: Arachidyl coenzyme A [model boundary] = Arachidyl coenzyme A [extracellular]
- VMH: arachidyl coenzyme A [cytosol] => arachidyl coenzyme A [peroxisome]

Names: Fatty acid intracellular transport; Arachidyl coenzyme A exchange

Source identifiers: BiGG ARACHCOAtx, BiGG EX_arachcoa_e, VMH ARACHCOAtx
MetaNetX MNXR95914
